Systematic discovery of the functional impact of somatic genome alterations in individual tumors through tumor-specific causal inference
Systematic discovery of the functional impact of somatic genome alterations in individual tumors through tumor-specific causal inference. Chunhui Cai, et al. PLoS Comput Biol. 2019 Jul;15(7):e1007088. PMC6650088, Fig 2

A. A diagram of PI3K/AKT pathway, with PIK3CA, PTEN, PIK3R1 and AKT1 as key signaling proteins in the pathway. B. Results of TCI analysis of the most probable causes of the DEG MPL. There are ~300 SGAs and ~3,000 DEGs in each tumor on average, which are organized as a bipartite graph respectively. Solid green squares represent SGAs present in the current tumor; empty green square represent SGAs not present in the current tumor. For a DEG observed in a tumor, e.g., MPL, TCI aims to search for the most probable cause among SGAs observed in the tumor. An arrow represents a causal link between an SGA and a DEG, while the weight of an arrow represents the posterior probability that the SGA causes the DEG in the current tumor. PIK3CA is predicted to be the most probable cause for DEG MPL in 200 tumors; thus, we rank PIK3CA as 1st. PTEN is the most probable cause for DEG MPL in 140 tumors, ranking it as the 2nd most probable cause of DEG MPL. AKT1 is the most probable cause for DEG MPL in 11 tumors, and PIK3R1 is the most probable cause for DEG MPL in 10 tumors. C. eQTL analysis of the possible causes of DEG MPL. eQTL considers all SGAs (i.e., ~17,600 SGAs) as possible causes for DEG MPL. The p values of PIK3CA, PTEN, PIK3R1 and AKT1 were ranked as having the 3rd, 5,690th, 7,661th and 14,563th strongest association with DEG MPL, respectively.

Candidate Homo sapiens genes, from OCR of the figure and alias matching: PI3, PTEN, AKT1, PIK3R1, MPL, SET, CHIT1, PIK3CA, RGS5, ZBTB10, KCNK2, RUNX1, OR10X1, MMP3
